2-(4-morpholinyl)-8-phenyl-4H-1-benzopyran-4-one
Danio rerio, Comparative Toxicogenomics Database, MeSH C085911

Interactions in context:
- 2-(4-morpholinyl)-8-phenyl-4H-1-benzopyran-4-one inhibits the reaction [HRAS protein mutant form results in increased expression of DRE-MIR-21-2 mRNA] (PMID 30619488)
